MAPK8IP1 (mitogen-activated protein kinase 8 interacting protein 1)
Homo sapiens, PhosphoSitePlus regulatory sites

Protein type: Adaptor/scaffold
UniProt: Q9UQF2

Modified sites with a known effect (2):
- T103 phosphorylation: LIDATGDtPGAEDDE | function: molecular association, regulation | protein binding: DLK (disrupted) | PMID 12756254
- S421 phosphorylation: DNCASVSsPYESAIG | function: protein conformation | note: promotes anterograde autophagosome transport | PMID 24914561
